Reaction: (E)-(indol-3-yl)acetaldehyde oxime (MNXM1364301) + CO2 (MNXM13) + NADP(+) (MNXM5) = O2 (MNXM735438) + NADPH (MNXM738702) + L-tryptophan (MNXM741553)
Not balanced or not checked.

The same reaction in each source database:
- ModelSEED: NADPH + O2 + L-Tryptophan = NADP + CO2 + 3-Indoleacetaldoxime

Names: RXN-1402; reac_656

Source identifiers: ModelSEED rxn30786
MetaNetX MNXR179412
